SynGO synapse annotation of Napa
GO-CAM causal activity model. Organism: Rattus norvegicus.
Rationale: Ultrastructural localization of immunoreactivities of alpha- and beta-SNAP visualized with nanogold-silver enhancing technique shows immunoreactivity on synaptic vesicles in Neuromuscular junction. In basket cell terminals in the cerebellum, immunoreactivity was localized on presynaptic plasma membranes. In mossy fiber terminals in the cerebellum, immunoreactivity mainly distributed on presynaptic plasma membranes near postsynaptic densities. Table 1 summarises their findings: alpha-SNAP is mainly localised in presyanpses on membranes and vesicles but is also present at extra-synaptic sites.. Experimental description: M&M: Rats (from either Charles River Japan, Yokohama, Japan or Japan SLC, Hamamatsu, Japan)
Gene products: Napa

Annotated activities:
1. activity of Napa [cell-free assay, electron microscopy, immunodetection assay: PMID 11718992]
   occurs in: presynaptic active zone membrane (part of neuromuscular junction) [PMID 11718992]
2. activity of Napa [cell-free assay, electron microscopy, immunodetection assay: PMID 11718992]
   occurs in: presynaptic active zone membrane (part of brain) [PMID 11718992]